EC 1.5.98.1: methylenetetrahydromethanopterin dehydrogenase (BRENDA) (part 2 of 2)

Hagemeier, C.H.; Shima, S.; Thauer, R.K.; Bourenkov, G.; Bartunik, H.D.; Ermler, U. Coenzyme F420-dependent methylenetetrahydromethanopterin dehydrogenase (Mtd) from Methanopyrus kandleri: a methanogenic enzyme with an unusual quarternary structure (2003), J. Mol. Biol., 332, 1047-1057.
Organisms: Methanopyrus kandleri, Methanopyrus kandleri DSM 6324
Protein: mtd (P94951) [Methanopyrus kandleri, Methanopyrus kandleri DSM 6324]
Natural substrates and products: 5,10-methylenetetrahydromethanopterin + oxidized coenzyme F420 -> 5,10-methenyltetrahydromethanopterin + reduced coenzyme F420 (the enzyme catalyzes the fourth reaction step of CO2-reduction to methane in methanogenic archaea) [Methanopyrus kandleri, Methanopyrus kandleri DSM 6324]
Subunits: homohexamer [Methanopyrus kandleri]
Crystal structure: the selenomethionine-labelled form of the enzyme is structurally characterized at 1.54 A resolution [Methanopyrus kandleri]
Names used: coenzyme F420-dependent methylenetetrahydromethanopterin dehydrogenase [Methanopyrus kandleri]

Muskal, S.M.; Sliman, J.; Kokai-Kun, J.; Pimentel, M.; Wacher, V.; Gottlieb, K. Lovastatin lactone may improve irritable bowel syndrome with constipation (IBS-C) by inhibiting enzymes in the archaeal methanogenesis pathway (2016), F1000Res., 5, 606 .
Organisms: Methanobrevibacter smithii, Methanobrevibacter smithii ATCC 35061
Protein: mtd (A5UMI1) [Methanobrevibacter smithii, Methanobrevibacter smithii ATCC 35061]
Natural substrates and products: 5,10-methylenetetrahydromethanopterin + oxidized coenzyme F420 -> 5,10-methenyltetrahydromethanopterin + reduced coenzyme F420 [Methanobrevibacter smithii, Methanobrevibacter smithii ATCC 35061]
Cofactors: coenzyme F420 [Methanobrevibacter smithii]
Inhibitors (-): lovastatin [Methanobrevibacter smithii]
Names used: coenzyme F420-dependent methylenetetrahydromethanopterin dehydrogenase [Methanobrevibacter smithii]; methylene-H(4)MPT dehydrogenase [Methanobrevibacter smithii]; MTD [Methanobrevibacter smithii]

Costa, K.; Yoon, S.; Pan, M.; Burn, J.; Baliga, N.; Leigh, J. Effects of H2 and formate on growth yield and regulation of methanogenesis in Methanococcus maripaludis (2013), J. Bacteriol., 195, 1456-1462 .
Organisms: Methanococcus maripaludis
Natural substrates and products: 5,10-methylenetetrahydromethanopterin + oxidized coenzyme F420 -> 5,10-methenyltetrahydromethanopterin + reduced coenzyme F420
Cofactors: coenzyme F420
Names used: coenzyme F420-dependent methylenetetrahydromethanopterin dehydrogenase; F420-dependent H4MPT dehydrogenase; F420-dependent methylene-tetrahydromethanopterin dehydrogenase; MTD